Asparagine Metabolism (SMP0002421, PW002527)

Organism: Arabidopsis thaliana
Category: Metabolite Pathway / Metabolic

Summary
Asparagine is one of the twenty amino acids that combine to construct proteins according to the genetic code. In both eukaryotes and prokaryotes, L-asparagine is biosynthesized from L-aspartate via amidation using L-glutamine as an amino group donor. The first of the two reactions involved is catalyzed by asparagine synthetase [glutamine-hydrolyzing] 1. However, the second reaction is catalyzed by both asparagine synthetase [glutamine-hydrolyzing] 1 and 2. Asparagine synthetase 1 is negatively controlled by light and sucrose whereas asparagine synthetase 2 is positively controlled by light and sucrose. Asparagine gets metabolized back into L-aspartic acid by reacting with water through an L-asparaginase, resulting in the release of ammonium and L-aspartic acid.

Reactions and transport
1. Ammonium + L-Aspartic acid + Adenosine triphosphate => L-Asparagine + Hydrogen Ion + Adenosine monophosphate + Pyrophosphate; enzyme: asparagine synthetase 1 (ASN1), asparagine synthetase 2 (ASN2); EC 6.3.1.1
2. Water + L-Asparagine => Ammonium + L-Aspartic acid; enzyme: asparaginase (ASPGA1, At3g16150); EC 3.4.19.5
3. Water + L-Aspartic acid + L-Glutamine + Adenosine triphosphate => L-Glutamic acid + Hydrogen Ion + L-Asparagine + Adenosine monophosphate + Pyrophosphate; enzyme: Asparagine synthetase [glutamine-hydrolyzing] 3 (ASN3); EC 6.3.5.4
4. L-Glutamic acid + Oxalacetic acid <=> L-Aspartic acid + Oxoglutaric acid; enzyme: aspartate transaminase (ACS10, ACS12); EC 2.6.1.-
5. Water + L-Aspartic acid + L-Glutamine + Adenosine triphosphate => L-Glutamic acid + L-Asparagine + Hydrogen Ion + Adenosine monophosphate + Pyrophosphate; enzyme: asparagine synthetase 1 (ASN1)
6. Water + L-Aspartic acid + L-Glutamine + Adenosine triphosphate => L-Glutamic acid + L-Asparagine + Hydrogen Ion + Adenosine monophosphate + Pyrophosphate; enzyme: asparagine synthetase 2 (ASN2); EC 6.3.5.4
7. Ammonium + L-Aspartic acid + Adenosine triphosphate => Hydrogen Ion + L-Asparagine + Adenosine monophosphate + Pyrophosphate; enzyme: Asparagine synthetase [glutamine-hydrolyzing] 3 (ASN3)

Proteins
Isoaspartyl peptidase/L-asparaginase 1 (ASPGA1, P50287); Asparagine synthetase [glutamine-hydrolyzing] 3 (ASN3, Q9LFU1); Probable isoaspartyl peptidase/L-asparaginase 2 (At3g16150, Q8GXG1); Probable aminotransferase ACS10 (ACS10, Q9LQ10); Probable aminotransferase ACS12 (ACS12, Q8GYY0); asparagine synthase (glutamine-hydrolyzing) 2 (ASN2, Q9LV77); Asparagine synthetase [glutamine-hydrolyzing] 1 (ASN1, P49078)

Metabolites
Adenosine monophosphate; Adenosine triphosphate; Ammonium; Hydrogen Ion; L-Asparagine; L-Aspartic acid; L-Glutamic acid; L-Glutamine; Oxalacetic acid; Oxoglutaric acid; Pyrophosphate; Water

References
PMID 16705405, PMID 9535706, PMID 12968022, PMID 9881155, PMID 9628582, PMID 27862469, PMID 14593172, PMID 11130712, PMID 14671018, PMID 21478030, PMID 22789031, PMID 12805621, PMID 7846154